The structural comparison and similarities between CD4 and LAG-3
LAG3 immune inhibitors: a novel strategy for melanoma treatment. Renzheng Wu, et al. Front Oncol. 2024;14(NA). PMC11688305, F1

(A) The structural comparison and similarities between CD4 and LAG-3. Copyright 2023 Ibrahim et al. Biomedicines by PubMed Central. (B) Schematic overview of the LAG-3 signaling pathway. Copyright 2023 Kreidieh et al. Ther Adv Med Oncol by PubMed Central

Candidate Homo sapiens genes, from OCR of the figure and alias matching: CD4, LAG3, ADAM17, ADAM10, APC
